Ppm1a (MGI:MGI:99878)
GO-CAM causal activity model. Organism: Mus musculus.

Annotated activities:
- Ppm1a acts causally upstream of or within protein dephosphorylation [direct assay: PMID 14664809]
- Ppm1a acts causally upstream of or within negative regulation of BMP signaling pathway [mutant phenotype: PMID 25100727]
- Ppm1a acts causally upstream of or within cellular response to transforming growth factor beta stimulus [direct assay: PMID 21829547]
- Ppm1a acts causally upstream of or within protein dephosphorylation (input Smad1) [mutant phenotype: PMID 25100727]
- Ppm1a acts causally upstream of or within positive regulation of protein export from nucleus [mutant phenotype: PMID 25100727]
- Ppm1a has phosphoprotein phosphatase activity; input Prkaa1 [direct assay: PMID 23088624]
- Ppm1a has phosphoprotein phosphatase activity; input Smad9 [direct assay: PMID 25100727]
- Ppm1a has phosphoprotein phosphatase activity; input Prkaa2 [direct assay: PMID 23088624]
- Ppm1a has phosphoprotein phosphatase activity; input Smad5 [direct assay: PMID 25100727]
- Ppm1a has phosphoprotein phosphatase activity [direct assay: PMID 14654243]
- Ppm1a has phosphoprotein phosphatase activity; input Smad1 [direct assay: PMID 25100727]
Other statements:
- Ppm1a (located in nucleus) [direct assay: PMID 21829547]